trim3a (ZFIN:ZDB-GENE-080522-4)
Organism: Danio rerio
Type: Gene Ontology causal activity model

Annotated activities:
- trim3a has ubiquitin-protein transferase activity [direct assay: PMID 22300786]